Type: protein
Organism: Homo sapiens

Curated causal relations that act on it:
IL15 (Interleukin-15) up-regulates [this protein] by binding.
  Evidence (PMID 11418623; Homo sapiens): The common gamma-chain (gamma(c)) is an indispensable subunit of the functional receptor complexes for il-4, il-7, il-9, and il-15 as well as il-2. Here we show that the gamma(c) is also shared with the il-21r complex.

IL2 (Interleukin-2) up-regulates [this protein] by binding.
  Evidence (PMID 16477002; Homo sapiens): Il-2 is a cytokine that functions as a growth factor and central regulator in the immune system and mediates its effects through ligand-induced hetero-trimerization of the receptor subunits il-2r alpha, il-2r beta, and gamma(c).

IL21 (Interleukin-21) up-regulates [this protein] by binding.
  Evidence (PMID 11418623; Homo sapiens): The common gamma-chain (gamma(c)) is an indispensable subunit of the functional receptor complexes for il-4, il-7, il-9, and il-15 as well as il-2. Here we show that the gamma(c) is also shared with the il-21r complex

IL4 (Interleukin-4) up-regulates [this protein] by binding.
  Evidence (PMID 11418623; Homo sapiens): The common gamma-chain (gamma(c)) is an indispensable subunit of the functional receptor complexes for il-4, il-7, il-9, and il-15 as well as il-2. Here we show that the gamma(c) is also shared with the il-21r complex

IL4R (Interleukin-4 receptor subunit alpha) up-regulates [this protein] by binding.
  Evidence (PMID 8266078; Homo sapiens): Il-2r gamma was demonstrated to be a component of the il-4 receptor on the basis of chemical cross-linking data, the ability of il-2r gamma to augment il-4 binding affinity, and the requirement for il-2r gamma in il-4-mediated phosphorylation of insulin receptor substrate-1.
  Evidence (PMID 12704343; Homo sapiens, T-lymphocyte, macrophage, monocyte, muscle, lung, smooth muscle): The type i il-4 receptors result from association of IL-4R With the common ? Chain (?c), which is also a component of the receptors for il-2, il-7, il-9, and il-15.

IL7 (Interleukin-7) up-regulates [this protein] by binding.
  Evidence (PMID 20089933; Homo sapiens, satellite cell, muscle, skeletal muscle, myotube): This receptor (il-7r) is a heterodimer consisting of the il-7r chain and the common cytokine ? -chain.
  Evidence (PMID 11418623; Homo sapiens): The common gamma-chain (gamma(c)) is an indispensable subunit of the functional receptor complexes for il-4, il-7, il-9, il-15, il-2, il21

IL9 (Interleukin-9) up-regulates [this protein] by binding.
  Evidence (PMID 11418623; Homo sapiens): The common gamma-chain (gamma(c)) is an indispensable subunit of the functional receptor complexes for il-4, il-7, il-9, and il-15 as well as il-2. Here we show that the gamma(c) is also shared with the il-21r complex

125-L-serine-2-133-interleukin 2 (human reduced) (small molecule) up-regulates the activity of [this protein] by chemical activation.
  Evidence (PMID 18031103; Homo sapiens): Aldesleukin (recombinant IL-2) has similar pharmacodynamic properties to endogenous IL-2 and, when administered to patients with cancer, stimulates the antitumour immune response.

denileukin diftitox (small molecule) up-regulates the activity of [this protein] by chemical activation.
  Evidence (PMID 15757436; Homo sapiens): Denileukin diftitox (DAB389IL-2; Ontak) is a novel recombinant fusion protein approved by the US Food and Drug Administration for the treatment of relapsed or refractory cutaneous T-cell lymphoma. It consists of fragments of diphtheria toxin linked to human interleukin-2 and works by targeting the high-affinity interleukin-2 receptor expressed on malignant cells.

Regulated entity: IL2RG
Identifier: P31785
Protein name: Cytokine receptor common subunit gamma